Reaction: D-proline (MNXM162989) + a ubiquinone (MNXM731778) = a ubiquinol (MNXM732273) + 1-pyrroline-2-carboxylate (MNXM957)
Not balanced or not checked.

The same reaction in each source database:
- MetaCyc: D-proline + a ubiquinone => 1-pyrroline-2-carboxylate + a ubiquinol + H+
- ModelSEED: D-Proline + Ubiquinones = 1-pyrroline 2-carboxylate + Ubiquinols

Names: RXN-11196.c; D-amino acid dehydrogenase (quinone)
EC numbers: 1.4.5.-; 1.4.5.1 (D-amino acid dehydrogenase (quinone))
Source identifiers: MetaCyc RXN-11196, ModelSEED rxn21478
MetaNetX MNXR116775
